Source: MetaCyc pathway diagram

Processes:
1. ATP + hydrogencarbonate + AIR => ADP + 2 H+ + N5-CAIR + phosphate
   catalysed by: PurK
2. N5-CAIR => CAIR
   catalysed by: PurE (inhibited by 4-nitro-5-aminoimidazole ribonucleotide)
3. asp + ATP + CAIR => phosphate + SAICAR + H+ + ADP
   catalysed by: Ade1 (needs or is activated by Mg2+) (inhibited by UTP, CTP, AIR, AICAR); AIRC; PurC (inhibited by IMP, maleate)
4. SAICAR <=> AICAR + fumarate
   catalysed by: PurB; adenylosuccinate lyase; Ade13
5. formate + AICAR + ATP => ADP + FAICAR + phosphate
   catalysed by: PurP (needs or is activated by Mg2+) (inhibited by ADP)
6. FAICAR <=> IMP + H2O
   catalysed by: PurH; bifunctional purine biosynthesis protein ADE17; ATIC; PurO; bifunctional purine biosynthesis protein ADE16

Pathway name: inosine-5'-phosphate biosynthesis III

Identifier: PWY-7234
